SLC26A3 (solute carrier family 26 member 3)
Homo sapiens, CollecTRI2

Regulator class: candidate transcription cofactor
Content: signed links from curated resources and from text mining of abstracts (ExTRI2); counts in brackets are statements of an increase or a decrease

Activated targets (7):
- CFTR (CF transmembrane conductance regulator): ExTRI2 (4 up, 0 down); PMID 15048129, 29079751
- OCLN (occludin): ExTRI2; PMID 33189700
- PDZK1 (PDZ domain containing 1): ExTRI2; PMID 22696060
- CDH1 (cadherin 1): ExTRI2; PMID 33189700
- TJP1 (tight junction protein 1): ExTRI2; PMID 33189700
- HLA-DQB1 (major histocompatibility complex, class II, DQ beta 1): ExTRI2 (2 up, 0 down); PMID 7890777, 2462612
- CD55 (CD55 molecule (Cromer blood group)): ExTRI2; PMID 7519480

Repressed targets (7):
- DUOX2 (dual oxidase 2): ExTRI2; PMID 30452647
- DUOXA2 (dual oxidase maturation factor 2): ExTRI2; PMID 30452647
- HLA-DRA (major histocompatibility complex, class II, DR alpha): ExTRI2 (1 up, 1 down); PMID 15105429, 8269938, 9794414
- IL1B (interleukin 1 beta): ExTRI2; PMID 31793629
- IL22 (interleukin 22): ExTRI2; PMID 35230892
- RETNLB (resistin like beta): ExTRI2; PMID 35230892
- TNF (tumor necrosis factor): ExTRI2 (0 up, 2 down); PMID 32415725

Targets with no sign in the literature, given a positive sign by the database's default rules (3):
- TYR (tyrosinase): ExTRI2; PMID 22696060
- AGER (advanced glycosylation end-product specific receptor): ExTRI2; PMID 10553500
- SRPRA (SRP receptor subunit alpha): ExTRI2; PMID 2126590
